eye development enabled by pax6a Drer and pax6b Deer
Organism: Danio rerio
Type: Gene Ontology causal activity model
Gene products: pax6a, pax6b

Activities in causal order:
1. activity of pax6a [genetic interaction: PMID 32555736]
   is causally upstream of or within step 2 (neural crest cell migration) [genetic interaction: PMID 32555736]
2. neural crest cell migration
   part of: camera-type eye development
3. activity of pax6b [genetic interaction: PMID 32555736]
   is causally upstream of or within step 4 (neural crest cell migration) [genetic interaction: PMID 32555736]
4. neural crest cell migration
   part of: camera-type eye development